MNXR200354: reaction in the MetaNetX namespace

Reaction: diphosphate (MNXM11) + a misacylated tRNA (MNXM1562992) + AMP (MNXM728294) = an L-alpha-amino acid (MNXM381) + ATP (MNXM3) + an uncharged tRNA (MNXM7850)
Not balanced or not checked.
Compounds:
- diphosphate (MNXM11; chebi:33019), HO7P2, charge -3, SMILES [H]OP(=O)([O-])OP(=O)([O-])[O-]
- a misacylated tRNA (MNXM1562992; metacycM:Mischarged-tRNAs), C30H37N12O22P3*2, charge -2, SMILES [*]OP(=O)([O-])OC[C@H]1O[C@@H](N2C=CC(N)=NC2=O)[C@H](O)[C@@H]1OP(=O)([O-])OC[C@H]1O[C@@H](N2C=CC(N)=NC2=O)[C@H](O)[C@@H]1OP(=O)([O-])OC[C@H]1O[C@@H](N2C=NC3=C(N)N=CN=C32)[C@H](OC(=O)[C@H]([*])[NH3+])[C@@H]1O
- AMP (MNXM728294; chebi:456215), C10H12N5O7P, charge -2, SMILES NC1=NC=NC2=C1N=CN2[C@@H]1O[C@H](COP(=O)([O-])[O-])[C@@H](O)[C@H]1O
- an L-alpha-amino acid (MNXM381; chebi:59869), C2H4NO2*, charge 0, SMILES [*][C@H]([NH3+])C(=O)[O-]
- ATP (MNXM3; chebi:30616), C10H12N5O13P3, charge -4, SMILES NC1=NC=NC2=C1N=CN2[C@@H]1O[C@H](COP(=O)([O-])OP(=O)([O-])OP(=O)([O-])[O-])[C@@H](O)[C@H]1O
- an uncharged tRNA (MNXM7850; metacycM:tRNAs), C28H34N11O21P3*, charge -3, SMILES [*]OP(=O)([O-])OC[C@H]1O[C@@H](N2C=CC(N)=NC2=O)[C@H](O)[C@@H]1OP(=O)([O-])OC[C@H]1O[C@@H](N2C=CC(N)=NC2=O)[C@H](O)[C@@H]1OP(=O)([O-])OC[C@H]1O[C@@H](N2C=NC3=C(N)N=CN=C32)[C@H](O)[C@@H]1O
EC numbers: 6.1.1

The same reaction in each source database:
- MetaCyc RXN-23883: an uncharged tRNA + an L-amino acid + ATP => a misacylated tRNA + AMP + diphosphate
